Pathway: CTP biosynthesis via de novo pathway
Organism: Xylella fastidiosa (strain M23)

Class: Pyrimidine metabolism

Sub-pathway: CTP from UDP
Step 2 of 2: CTP synthase, gene pyrG (XfasM23_0566), UniProt B2I935, EC 6.3.4.2
  UTP + L-glutamine + ATP + H2O = CTP + L-glutamate + ADP + phosphate + 2 H(+) [RHEA:26426]
  L-glutamine + H2O = L-glutamate + NH4(+) [RHEA:15889]
  UTP + NH4(+) + ATP = CTP + ADP + phosphate + 2 H(+) [RHEA:16597]
  Regulation: Allosterically activated by GTP, when glutamine is the substrate; GTP has no effect on the reaction when ammonia is the substrate. The allosteric effector GTP functions by stabilizing the protein conformation that binds the tetrahedral intermediate(s) formed during glutamine hydrolysis. Inhibited by the product CTP, via allosteric rather than competitive inhibition.
  Evidence for the pathway: by sequence model
